Relations of Homo sapiens UROS in Recon X, through Pathway Commons
Pathway Commons derived these pairs by rule from the database's reactions. Any PMIDs belong to those reactions, and may not test the pair.

UROS catalyses a step that follows the step catalysed by HMBS [PMID 2875434, 3174619, 3805019, 6769048, 7354069, 7592565 and 2 more].
UROS catalyses a step that precedes the step catalysed by UROD [PMID 3015909, 3174619, 3805019, 6822570, 7592565, 8644733 and 3 more].
UROS controls consumption of preuroporphyrinogen(8-) [PMID 3174619, 3805019, 7592565, 11689424].
UROS controls production of uroporphyrinogen III(8-) [PMID 3174619, 3805019, 7592565, 11689424].